2 reactions in ModelSEED biochemistry, ordered through shared intermediates.

1. rxn42035 | unnamed reaction | 3 O2 + Heme + 2 H+ + 3 Donor-H2 <=> 3 H2O + Fe+2 + 3 Acceptor + 8,12-bis(2-carboxyethyl)-19-formyl-2,7,13,17-tetramethyl-3,18-divinylbiladiene-ab-1,15(21H)-dione | EC 1.14.99.57
2. rxn44407 | unnamed reaction | 3 O2 + Heme + 2 H+ + 3 Donor-H2 <=> 3 H2O + Fe+2 + 3 Acceptor + 8,12-bis(2-carboxyethyl)-19-formyl-3,7,13,18-tetramethyl-3,17-divinylbiladiene-ab-1,15(21H)-dione

Name of this MetaCyc pathway: heme degradation VII
Classes: Heme Degradation; Tetrapyrrole Degradation; Cofactor, Prosthetic Group, Electron Carrier Degradation; Degradation/Utilization/Assimilation